Organism: Homo sapiens

Regulation collected from pathway and interaction resources:
- CDK1 (Cyclin-dependent kinase 1) inhibits [this gene product] [PhosphoSite, REACH, SIGNOR, Sparser, iPTMnet; PMID 25482198, 26842404, 26927181, 27025256]
- PLK1 (Serine/threonine-protein kinase PLK1) inhibits [this gene product] [PhosphoSite, RLIMS-P, SIGNOR, iPTMnet; PMID 25482198]
- PRKCA (Protein kinase C alpha type) acts on [this gene product] [PhosphoSite; PMID 28831067]
- AR (Androgen receptor) regulates transcription of [this gene product] [HTRIdb; PMID 20610535]
- FOXP3 (Forkhead box protein P3) regulates transcription of [this gene product] [HTRIdb; PMID 20554955]
- TP63 (Tumor protein 63) induces transcription of [this gene product] [JASPAR, ReMap, SIGNOR, DoRothEA confidence C; PMID 28595999]
- Phosphorylation at Ser48 by CDK1 [PhosphoSite, REACH, SIGNOR, Sparser; PMID 25482198, 26842404, 26927181, 27025256]
- Phosphorylation at Ser55 by PRKCA [PhosphoSite]
- Phosphorylation at Ser138 by PLK1 [PhosphoSite, RLIMS-P, SIGNOR; PMID 25482198]
- Phosphorylation at Ser333 by CDK1 [PhosphoSite]
- Phosphorylation at Ser334 by CDK1 [SIGNOR; PMID 25482198]
- Binding partners, no direction known: IRAG2 [HINT, IntAct; PMID 38291267]; KASH5 [HINT, IntAct; PMID 33393904]; [this gene product] [HINT, IntAct; PMID 33393904, 37416798, 38291267, 22632968]; SYNE1 [HINT, IntAct; PMID 22632968, 33393904]; SYNE4 [HINT, IntAct; PMID 33393904]

Intercellular roles and location: intracellular, transmembrane

Target: SUN1
Identifier: O94901
Protein name: SUN domain-containing protein 1